Compound: (+)-Vestitol
KEGG compound C10540
Also called: Vestitol

Properties
Formula: C16H16O4
Exact mass: 272.1049
Mol weight: 272.29

Classification
Lipids > PK  Polyketides > PK12 Flavonoids > PK1208 Isoflavans
Phytochemical compounds > Flavonoids > Isoflavonoids > Isoflavanes

Cross-references
CAS: 20879-05-4
PubChem: 12723
LIPIDMAPS: LMPK12080026
KNApSAcK: C00002583
NIKKAJI: J11.831A
